# MlnR - Ralstonia

Organism: Ralstonia
Source: RegPrecise 3
Regulator type: Transcription factor
Genomes: Cupriavidus taiwanensis (5 genes); Ralstonia eutropha JMP134 (5 genes); Ralstonia metallidurans CH34 (5 genes); Ralstonia eutropha H16 (5 genes)
Most common sites: TAATTCATAATTATGAATTA, TCATCCATAATTATGAATTA, TTATTCATAATTATGAATTA, TAATCCATAATTATGAATTA

Regulated gene orthologs, most conserved first:
- mlnR (Transcriptional regulator of malonate metabolism, GntR family): 4 of 4 genomes (RALTA_A2456, Reut_A0644, Rmet_2798, H16_A2982)
- matA (Malonyl-CoA decarboxylase): 4 of 4 genomes (RALTA_A2455, Reut_A0645, Rmet_2797, H16_A2981)
- h16_A2980 (putative exported protein): 4 of 4 genomes (RALTA_A2454, Reut_A0646, Rmet_2796, H16_A2980)
- h16_A2979 (methylmalonyl CoA decarboxylase/enoyl-CoA hydratase/isomerase): 4 of 4 genomes (RALTA_A2453, Reut_A0647, Rmet_2795, H16_A2979)
- matB (Malonyl-CoA ligase (EC 6.2.1.3)): 4 of 4 genomes (RALTA_A2452, Reut_A0648, Rmet_2794, H16_A2978)

Biological process: Malonate metabolism
Regulator family: GntR/Others
